Organism: Burkholderia glumae BGR1
Source: RegPrecise 3
Regulator type: Transcription factor
Regulation mode: repressor
Size: 4 genes in 1 operons
Method: comparative genomics reconstruction; positions are relative to the first gene's start codon

Regulated operons:
Operon kguE-kguK-kguT-kguD
  Site: AACTGGAACCGGTTCCAAAT at -72 (score 6.6)
  kguE (bglu_1g16220): Predicted epimerase/isomerase
  kguK (bglu_1g16230): 2-ketogluconate kinase (EC 2.7.1.13)
  kguT (bglu_1g16240): 2-ketogluconate transporter
  kguD (bglu_1g16250): 2-ketogluconate 6-phosphate reductase (EC 1.1.1.43)

Regulon: PtxS regulon
Biological process: 2-ketogluconate utilization
Effector: 2-keto-D-gluconate
Regulator family: LacI
Regulator locus tag: bglu_1g16260
Regulog: PtxS - Burkholderia
